coenzyme M biosynthesis II (MetaCyc pathway)

6 reactions in ModelSEED biochemistry, ordered through shared intermediates.

1. Sulfite + phosphoserine => Phosphate + L-Cysteate
  sulfite:O-phospho-L-serine sulfotransferase (phosphate-hydrolysing, L-cysteate-forming), rxn16371; EC 2.5.1.76
2. 2-Oxoglutarate + L-Cysteate <=> L-Glutamate + 3-Sulfopyruvate
  L-cysteate:2-oxoglutarate aminotransferase, rxn01757; EC 2.6.1.1; dG'0 -2.0 +/- 0.5 kcal/mol (eQuilibrator)
3. H+ + 3-Sulfopyruvate => CO2 + Sulfoacetaldehyde
  sulfopyruvate carboxy-lyase, rxn04026; EC 4.1.1.79
4. L-Cysteine + Sulfoacetaldehyde => H2O + H+ + 2-(sulfomethyl)thiazolidine-4-carboxylic acid
  R232-RXN.c, rxn10603
5. H+ + 2-(sulfomethyl)thiazolidine-4-carboxylic acid + Donor-H2 <=> sulfoethylcysteine + Acceptor
  R233-RXN.c, rxn20686
6. H2O + sulfoethylcysteine <=> NH3 + Pyruvate + CoM
  coenzyme M synthase, rxn10479; dG'0 -0.1 +/- 0.7 kcal/mol (eQuilibrator)

Classes: Coenzyme M Biosynthesis; Cofactor, Prosthetic Group, Electron Carrier, and Vitamin Biosynthesis